Citric Acid Cycle in Streptomyces albus J1074
Subsystem of Salb-GEM, a genome-scale metabolic model of Streptomyces albus J1074. It holds 9 reactions and 17 genes.
The model file names no subsystems; reactions are grouped by the subsystem or pathway that their identifiers have in BiGG, VMH, KEGG or MetaCyc, so a group may be only a fragment of its pathway.

1. fumarase (FUM), EC 4.2.1.2
   Fumarate + H2O <=> L-Malate  (cytoplasm)
   Genes: XNR_4132 or XNR_4134
   Note: Included by getModelFromHomology

2. succinyl-CoA synthetase (ADP-forming) (SUCOAS), EC 6.2.1.5
   ATP + CoA + Succinate <=> ADP + Phosphate + Succinyl-CoA  (cytoplasm)
   Genes: (XNR_3864 and XNR_3865) or (XNR_3864 and XNR_3865)
   Note: Included by getModelFromHomology

3. aconitase (half-reaction A, Citrate hydro-lyase) (ACONTa), EC 4.2.1.3
   Citrate <=> cis-Aconitate + H2O  (cytoplasm)
   Genes: XNR_0780
   Note: Included by getModelFromHomology

4. aconitase (half-reaction B, Isocitrate hydro-lyase) (ACONTb), EC 4.2.1.3
   cis-Aconitate + H2O <=> Isocitrate  (cytoplasm)
   Genes: XNR_0780
   Note: Included by getModelFromHomology

5. isocitrate dehydrogenase (NADP) (ICDHyr), EC 1.1.1.42
   Isocitrate + NADP+ <=> 2-Oxoglutarate + CO2 + NADPH  (cytoplasm)
   Genes: XNR_5251
   Note: Included by getModelFromHomology

6. 2-Oxogluterate dehydrogenase (AKGDH), EC 1.2.4.2, 1.8.1.4, 2.3.1.61
   2-Oxoglutarate + CoA + NAD+ => CO2 + NADH + Succinyl-CoA  (cytoplasm)
   Genes: (XNR_1523 and XNR_4701 and XNR_5676) or (XNR_1523 and XNR_4701 and XNR_0677) or XNR_4702 or (XNR_1523 and XNR_4701 and XNR_4014) or (XNR_1523 and XNR_4701 and XNR_5676) or (XNR_1523 and XNR_4701 and XNR_0677) or XNR_4702 or (XNR_1523 and XNR_4701 and XNR_4014)
   Note: Included by getModelFromHomology

7. Citrate lyase (CITL), EC 4.1.3.6
   Citrate => Acetate + Oxaloacetate  (cytoplasm)
   Genes: XNR_0458 or XNR_4845
   Note: Included by getModelFromHomology

8. citrate synthase (CS), EC 2.3.3.1
   Acetyl-CoA + H2O + Oxaloacetate => Citrate + CoA + H+  (cytoplasm)
   Genes: XNR_2268 or XNR_4231
   Note: Included by getModelFromHomology

9. malate dehydrogenase (MDH), EC 1.1.1.37
   H+ + NADH + Oxaloacetate => L-Malate + NAD+  (cytoplasm)
   Genes: XNR_3877
   Note: Included by getModelFromHomology